Schematic representation of the sphingolipid metabolic pathway for phosphorylation of ceramides and long chain bases (LCBs) in plants
Plant sphingolipids: decoding the enigma of the Sphinx. Mickael O. Pata, et al. New Phytol. ;185(3):611-630. PMC2848707, Fig. 4

Schematic representation of the sphingolipid metabolic pathway for phosphorylation of ceramides and long chain bases (LCBs) in plants. Activities are indicated in black boxes. Genes which have been cloned are indicated in dark grey ovals. The substrate specificity has been characterized for LCB lyase and LCB kinase. Biochemical properties of LCB-P phosphatase remain to be determined.
